A diagram to illustrate the concept of biphasic effects of 2-ME2 and possible mechanism of action of 2-ME2 in ER+ and hormone-responsive tumor cells
2-Methoxyestradiol Exhibits a Biphasic Effect on VEGF-A in Tumor Cells and Upregulation Is Mediated Through ER-α: A Possible Signaling Pathway Associated with the Impact of 2-ME2 on Proliferative Cells. Samarendra N Banerjee, et al. Neoplasia. 2003 Sep;5(5):417-426. PMC1502612, F9

A diagram to illustrate the concept of biphasic effects of 2-ME2 and possible mechanism of action of 2-ME2 in ER+ and hormone-responsive tumor cells. ER = estrogen receptor-α; P = parent compound.

Text mining of the figure suggests these Homo sapiens genes: VEGFD, VEGFC, PGF, VEGFB, VEGFA
